D-Fructose (cpd00082) in ModelSEED biochemistry

formula C6H12O6, charge 0, mass 180.0; SMILES OC[C@H]1OC(O)(CO)[C@@H](O)[C@@H]1O; InChIKey RFSUNEUAIZKAJO-VRPWFDPXSA-N

Synonyms: keto-D-fructose; C10906; D-(-)-fructose; D-(-)-levulose; D-arabino-Hexulose; D-fructofuranose; D-fructose-ring; FRU

KEGG C00095, C10906; MetaCyc CPD-15382, FRU, Fructofuranose; ChEBI 37721, 48095; BiGG fru

Formed in:
- D-Glucose <=> D-Fructose (rxn00223, EC 5.3.1.5)
- H2O + Sucrose => D-Glucose + D-Fructose (rxn00575, EC 3.2.1.10, 3.2.1.20)
- Phosphate + Sucrose <=> D-Fructose + Glucose-1-phosphate (rxn00577, EC 2.4.1.7)
- 2 Cytochrome c3+ + D-Mannitol <=> D-Fructose + 2 Cytochrome c2+ (rxn00626, EC 1.1.2.2)
- NAD + D-Mannitol <=> NADH + H+ + D-Fructose (rxn00629, EC 1.1.1.11, 1.1.1.124)
- NADP + D-Mannitol <=> NADPH + H+ + D-Fructose (rxn00630, EC 1.1.1.124, 1.1.1.138)
- H2O + beta-D-Fructose 2-phosphate => Phosphate + D-Fructose (rxn00632, EC 3.1.3.-)
- NAD + Sorbitol <=> NADH + H+ + D-Fructose (rxn00634, EC 1.1.1.124, 1.1.1.138)
- D-Mannose <=> D-Fructose (rxn00636, EC 5.3.1.7)
- H2O + Melitose => D-Fructose + Melibiose (rxn01737, EC 3.2.1.26)
- H2O + Stachyose => D-Fructose + Manninotriose (rxn02597, EC 3.2.1.26)
- H2O + 6-Phosphosucrose => D-glucose-6-phosphate + D-Fructose (rxn02760, EC 3.2.1.26)
- H2O => D-Fructose (rxn05906, EC 3.2.1.154, 3.2.1.26)
- Phosphate => D-Fructose + Glucose-1-phosphate (rxn07013, EC 2.4.1.7)
- H2O => D-Glucose + D-Fructose (rxn07037, EC 3.2.1.20)
- H2O => D-glucose-6-phosphate + D-Fructose (rxn07045, EC 3.2.1.26)
- H2O + D-fructose-6-phosphate => Phosphate + D-Fructose (rxn08430)
- D-Fructose [inside] <=> D-Fructose [outside] (rxn08537)
- H+ [outside] + D-Fructose [outside] <=> H+ [inside] + D-Fructose [inside] (rxn09681)
- H2O + D-fructose-1-phosphate => Phosphate + D-Fructose (rxn12188, EC 3.1.3.-, 3.1.3.68)
- ADP + H+ + Sucrose <=> D-Fructose + ADPglucose (rxn14104, EC 2.4.1.13)
- beta-D-Glucose <=> D-Fructose (rxn15035, EC 5.3.1.5)
- H2O + Sucrose => D-Fructose + beta-D-Glucose (rxn15067, EC 3.2.1.10, 3.2.1.20)
- H2O + Sucrose => D-Fructose + alpha-D-Glucose (rxn15068, EC 3.2.1.10, 3.2.1.20)
- alpha-D-Mannose <=> D-Fructose (rxn15085, EC 5.3.1.7)
- beta-D-Mannose <=> D-Fructose (rxn15086, EC 5.3.1.7)
- alpha-D-Glucose <=> D-Fructose (rxn15087, EC 5.3.1.5)
- H2O + Levan <=> D-Fructose (rxn15088, EC 3.2.1.80)
- Sucrose <=> D-Fructose + Amylose (rxn15565, EC 2.4.1.4)
- Sucrose <=> D-Fructose + Dextran (rxn15569, EC 2.4.1.125, 2.4.1.5)
- H2O + 3-Ketosucrose => D-Fructose + 3-dehydro-alpha-D-glucose (rxn17760, EC 3.2.1.-)
- (nothing) => D-Fructose (rxn17932, EC 3.2.1.153)
- Inulin <=> D-Fructose + Fructooligosaccharides (rxn17984, EC 3.2.1.7)
- D-Mannitol + Cytochromes-C-Oxidized <=> 2 H+ + D-Fructose + Cytochromes-C-Reduced (rxn20175, EC 1.1.2.2)
- MANNOSE <=> D-Fructose (rxn20180, EC 5.3.1.7)
- H2O + Levan <=> Sucrose + D-Fructose (rxn22629, EC 3.2.1.-)
- H2O + 1F-beta-D-Fructosylsucrose => Sucrose + D-Fructose (rxn23749, EC 3.2.1.80)
- H2O + 6G,6-kestotetraose => D-Fructose + 6G-kestotriose (rxn23751, EC 3.2.1.-)
- H2O + 6-Phosphosucrose => D-Fructose + beta-D-Glucose 6-phosphate (rxn30584, EC 3.2.1.26, 3.2.1.26-)
- H2O + (Fru)1(*)2 <=> D-Fructose (rxn39652)
- D-Psicose <=> D-Fructose (rxn43449, EC 5.1.3.30, 5.1.3.31)
- H2O + Lactulose => D-Fructose + beta D-Galactose (rxn44900)
- H2O + Inulin <=> D-Fructose + Fructooligosaccharides (rxn44910, EC 3.2.1.7)
- D-Mannitol + 2 Cytochromes-C-Oxidized <=> 2 H+ + D-Fructose + 2 Cytochromes-C-Reduced (rxn45877, EC 1.1.2.2)
- D-Mannitol + 2 Fe(III)-[cytochrome c] <=> 2 H+ + D-Fructose + 2 Fe(II)-[cytochrome c] (rxn49153)
- Sucrose + Dextran <=> D-Fructose + (1->3)-alpha-D-glucosyl-[(1->6)-alpha-D-glucosyl](n) (rxn54205)
- Sucrose + [(1->3)-alpha-D-glucosyl](n) <=> D-Fructose + [(1->3)-alpha-D-glucosyl](n+1) (rxn54609)
- H2O [inside] + ATP [inside] + D-Fructose [outside] => ADP [inside] + Phosphate [inside] + H+ [inside] + D-Fructose [inside] (rxn54815)
- H2O + Palatinose <=> D-Fructose + alpha-D-Glucose (rxn56604)
- Sucrose + Alpha-D-Glucans <=> D-Fructose + Alternans (rxn57351)
- Sucrose + Maltose <=> D-Fructose + Amylotriose (rxn57931)
- Sucrose + Brachiose <=> D-Fructose + Isomaltosaccharide (rxn59541)
- Sucrose + 1-6-alpha-D-glucan <=> D-Fructose + a (1->6)-alpha-D-glucan with an alpha-(1->2)-branch (rxn59557)
- Sucrose + Brachiose <=> D-Fructose + alpha-D-glucopyranosyl-(1->4)-[alpha-D-glucopyranosyl-(1->6)]-D-glucose (rxn59705)
- H2O + Inulobiose => 2 D-Fructose (rxn59726)
- Sucrose <=> D-Fructose + reuteran (rxn60306)
- Sucrose + 1-6-alpha-D-glucan <=> D-Fructose + a (1->6)-alpha-glucan containing a (1->3)-alpha-D-glucose branch (rxn60417)
- Sucrose + Maltose <=> D-Fructose + Panose (rxn60467)
- H2O + Inulin <=> D-Fructose + Inulin (rxn60811)
- H2O + Levan <=> D-Fructose + Levan (rxn60812)
- Sucrose + 1-6-alpha-D-glucan <=> D-Fructose + 1-6-alpha-D-glucan (rxn60825)
- Sucrose + 1-4-alpha-D-Glucan <=> D-Fructose + 1-4-alpha-D-Glucan (rxn60826)
- Sucrose + 1-3-alpha-D-Glucans <=> D-Fructose + 1-3-alpha-D-Glucans (rxn60827)
Consumed in:
- ATP + D-Fructose <=> ADP + H+ + D-fructose-6-phosphate (rxn00547, EC 2.7.1.1, 2.7.1.4)
- UDP-glucose + D-Fructose <=> UDP + H+ + Sucrose (rxn00579, EC 2.4.1.13)
- ATP + D-Fructose <=> ADP + H+ + D-fructose-1-phosphate (rxn00627, EC 2.7.1.3)
- NADP + D-Fructose <=> NADPH + H+ + 5-Dehydro-D-fructose (rxn00631, EC 1.1.1.124, 1.14.13.50)
- D-Glucose + D-Fructose <=> Gluconolactone + Sorbitol (rxn00633, EC 1.1.99.28)
- ITP + D-Fructose <=> H+ + D-fructose-6-phosphate + IDP (rxn00635, EC 2.7.1.1)
- D-Fructose + dATP <=> H+ + D-fructose-6-phosphate + dADP (rxn00842, EC 2.7.1.1)
- Phosphoenolpyruvate [inside] + D-Fructose [outside] => Pyruvate [inside] + D-fructose-1-phosphate [inside] (rxn05560)
- D-Fructose + A <=> 5-Dehydro-D-fructose + AH2 (rxn05905, EC 1.1.99.11)
- D-Fructose => Sucrose (rxn06050, EC 2.4.1.125, 2.4.1.4)
- D-Fructose + Protein N-pros-phosphohistidine <=> D-fructose-1-phosphate + Protein histidine (rxn06348, EC 2.7.1.69)
- D-Fructose + NDP-glucose <=> Sucrose + NDP (rxn07221, EC 2.4.1.13)
- Phosphoenolpyruvate [inside] + D-Fructose [outside] => Pyruvate [inside] + D-fructose-6-phosphate [inside] (rxn08535)
- D-Fructose [outside] + Lev-EIIBCD-phosphate [inside] <=> D-fructose-6-phosphate [inside] + Lev-EIIBCD [inside] (rxn11096)
- D-Fructose [inside] + FruA-EIIBC-phosphate [outside] <=> D-fructose-1-phosphate [outside] + FruA-EIIBC [outside] (rxn11097)
- D-Fructose + Acyl phosphate <=> Carboxylic acid + D-fructose-6-phosphate (rxn11915, EC 2.7.1.61)
- D-Fructose + Acyl phosphate <=> Carboxylic acid + D-fructose-1-phosphate (rxn11916, EC 2.7.1.61)
- ATP + D-Fructose <=> ADP + H+ + beta-D-Fructose 6-phosphate (rxn15081, EC 2.7.1.1, 2.7.1.4)
- D-Fructose + beta-D-Glucose <=> Gluconolactone + Sorbitol (rxn15082, EC 1.1.99.28)
- D-Fructose + alpha-D-Glucose <=> Gluconolactone + Sorbitol (rxn15083, EC 1.1.99.28)
- ITP + D-Fructose <=> H+ + IDP + beta-D-Fructose 6-phosphate (rxn15084, EC 2.7.1.1)
- D-Fructose + dATP <=> H+ + dADP + beta-D-Fructose 6-phosphate (rxn15150, EC 2.7.1.1)
- D-Fructose + Acyl phosphate <=> Carboxylic acid + beta-D-Fructose 6-phosphate (rxn15733, EC 2.7.1.61)
- D-Fructose + Acceptor <=> 5-Dehydro-D-fructose + Donor-H2 (rxn19733, EC 1.1.1.124, 1.1.99.11)
- H+ + D-Fructose + Protein-3-phospho-L-histidines <=> D-fructose-1-phosphate + Protein-Histidines (rxn19734, EC 2.7.1.69)
- D-Fructose + NDP-glucoses <=> Sucrose + Nucleoside-Diphosphates (rxn24137, EC 2.4.1.13)
- Phosphoenolpyruvate [inside] + D-Fructose [outside] <=> Pyruvate [inside] + beta-D-Fructose 6-phosphate [inside] (rxn29066)
- 0.146 Sucrose + 0.111 D-Fructose + 0.067 D-Ribose + 0.055 Galactose + 0.055 D-Mannose + 0.086 UDPgalacturonate + 0.278 alpha-D-Glucose + 2.33 Hemicellulose <=> Carbohydrates (rxn31587)
- ATP + D-Fructose => 3 ADP + D-fructose-6-phosphate (rxn31650, EC 2.7.1.1, 2.7.1.4)
- ITP + D-Fructose => ADP + D-fructose-6-phosphate + IDP (rxn31654, EC 2.7.1.1)
- ATP + D-Fructose <=> ADP + H+ + D-Hexose 6-phosphate (rxn38882, EC 2.7.1.1)
- H+ [inside] + D-Fructose [outside] + PTSH-PHOSPHORYLATED [inside] <=> Protein-Histidines [inside] + keto-D-fructose 1-phosphate [inside] (rxn42069)
- H+ [inside] + D-Fructose [outside] + PTSH-PHOSPHORYLATED [inside] <=> D-fructose-1-phosphate [inside] + Protein-Histidines [inside] (rxn43567)
- D-Fructose <=> beta-D-Fructose (rxn47175)
- D-Fructose + a ubiquinone <=> 5-Dehydro-D-fructose + a ubiquinol (rxn49472)
- D-Fructose [outside] + N(pros)-phospho-L-histidyl-[protein] [inside] <=> D-fructose-1-phosphate [inside] + L-histidyl-[protein] [inside] (rxn52776)
- H+ [inside] + D-Fructose [outside] + PTSH-PHOSPHORYLATED [inside] <=> Protein-Histidines [inside] + CPD-15709 [inside] (rxn58533)
- L-Lysine + D-Fructose <=> H2O + N6-(D-glucosyl)-L-lysine (rxn59893)
- D-Fructose + Ubiquinones <=> 5-Dehydro-D-fructose + Ubiquinols (rxn59955)